Pathway figure: The metabolic pathway of glucose in normal cells and tumor ones
Paper: Targeting Tumor Metabolism for Cancer Treatment: Is Pyruvate Dehydrogenase Kinases (PDKs) a Viable Anticancer Target?. Wen Zhang, et al. Int J Biol Sci. 2015;11(12):1390-1400. PMC4671996, F1
Candidate Homo sapiens genes, from OCR of the figure and alias matching: PDC, DUOXA1

Caption: The metabolic pathway of glucose in normal cells and tumor ones. The schematic illustration shows the metabolic pathway of glucose in normal cells and cancer ones. It manifests the differences between OXPHOS, anaerobic glycolysis and aerobic glycolysis. In quiescent normal cells, with the existence of sufficient oxygen, glucose is metabolized to pyruvate by which is transformed to acetyl-CoA by PDC for entering into the mitochondrial respiration. In the anaerobic microenvironment, pyruvate is reduced to lactate in cytosol. In proliferating cancer cells, enforced expression of PDKs phosphorylate and inactivate PDC, thereby shunting the pyruvate away from the OXPHOS by retarding its conversion to acetyl-CoA. 85% pyruvate in malignant cells are fermented into lactate and only 5% pyruvate enter into TCA cycle. The dashed arrows reflect the decreased mitochondrial respiration.
